EC 6.2.1.57: long-chain fatty acid adenylase/transferase FadD23

Reaction catalysed:
- holo-[(hydroxy)phthioceranic acid synthase] + octadecanoate + ATP = octadecanoyl-[(hydroxy)phthioceranic acid synthase] + AMP + diphosphate
- holo-[(hydroxy)phthioceranic acid synthase] + hexadecanoate + ATP = hexadecanoyl-[(hydroxy)phthioceranic acid synthase] + AMP + diphosphate
Other names: long-chain fatty acid adenylyltransferase FadD23
Comments:
- This mycobacterial enzyme activates palmitate and stearate by adenylation, followed by their loading onto the polyketide synthase EC 2.3.1.287.
Class: Ligases (EC 6.-.-.-) > Forming carbon-sulfur bonds (EC 6.2.-.-) > Acid--thiol ligases (EC 6.2.1.-)
Rhea reactions: holo-[(hydroxy)phthioceranic acid synthase] + hexadecanoate + ATP = hexadecanoyl-[(hydroxy)phthioceranic acid synthase] + AMP + diphosphate (RHEA:59164); holo-[(hydroxy)phthioceranic acid synthase] + octadecanoate + ATP = octadecanoyl-[(hydroxy)phthioceranic acid synthase] + AMP + diphosphate (RHEA:59168)
Pathways recorded on its proteins:
- Lipid metabolism; fatty acid biosynthesis (3)

Swiss-Prot proteins (3 in 3 organisms):
- Mycobacterium bovis (strain ATCC BAA-935 / AF2122/97): fadD23 (Q7TVK7)
- Mycobacterium tuberculosis (strain ATCC 25618 / H37Rv): fadD23 (P9WQ47)
- Mycobacterium tuberculosis (strain CDC 1551 / Oshkosh): fadD23 (P9WQ46)
